Organism: Homo sapiens

## Subunits
Cullin-4A (CUL4A, UniProt Q13619). Core component of multiple cullin-RING-based E3 ubiquitin-protein ligase complexes which mediate the ubiquitination of target proteins. As a scaffold protein may contribute to catalysis through positioning of the substrate and the ubiquitin-conjugating enzyme. The E3 ubiquitin-protein ligase activity of the complex is dependent on the neddylation of the cullin subunit and is inhibited by the association of the deneddylated cullin subunit with TIP120A/CAND1. The functional specificity of the E3 ubiquitin-protein ligase complex depends on the variable substrate recognition component. DCX(DET1-COP1) directs ubiquitination of JUN. DCX(DDB2) directs ubiquitination of XPC. DCX(DDB2) ubiquitinates histones H3-H4 and is required for efficient histone deposition during replication-coupled (H3.1) and replication-independent (H3.3) nucleosome assembly, probably by facilitating the transfer of H3 from ASF1A/ASF1B to other chaperones involved in histone deposition. DCX(DTL) plays a role in PCNA-dependent polyubiquitination of CDT1 and MDM2-dependent ubiquitination of TP53 in response to radiation-induced DNA damage and during DNA replication. In association with DDB1 and SKP2 probably is involved in ubiquitination of CDKN1B/p27kip. Is involved in ubiquitination of HOXA9. DCX(DTL) directs autoubiquitination of DTL.
DNA damage-binding protein 1 (DDB1, UniProt Q16531). Required for DNA repair. Binds to DDB2 to form the UV- damaged DNA-binding protein complex (the UV-DDB complex). The UV- DDB complex may recognize UV-induced DNA damage and recruit proteins of the nucleotide excision repair pathway (the NER pathway) to initiate DNA repair. The UV-DDB complex preferentially binds to cyclobutane pyrimidine dimers (CPD), 6-4 photoproducts (6-4 PP), apurinic sites and short mismatches. Also appears to function as a component of numerous distinct DCX (DDB1-CUL4-X-box) E3 ubiquitin-protein ligase complexes which mediate the ubiquitination and subsequent proteasomal degradation of target proteins. The functional specificity of the DCX E3 ubiquitin- protein ligase complex is determined by the variable substrate recognition component recruited by DDB1. DCX(DDB2) (also known as DDB1-CUL4-ROC1, CUL4-DDB-ROC1 and CUL4-DDB-RBX1) may ubiquitinate histone H2A, histone H3 and histone H4 at sites of UV-induced DNA damage. The ubiquitination of histones may facilitate their removal from the nucleosome and promote subsequent DNA repair. DCX(DDB2) also ubiquitinates XPC, which may enhance DNA-binding by XPC and promote NER. DCX(DTL) plays a role in PCNA-dependent polyubiquitination of CDT1 and MDM2-dependent ubiquitination of TP53 in response to radiation-induced DNA damage and during DNA replication. DCX(ERCC8) (the CSA complex) plays a role in transcription-coupled repair (TCR). May also play a role in ubiquitination of CDKN1B/p27kip when associated with CUL4 and SKP2
E3 ubiquitin-protein ligase RBX1 (RBX1, UniProt P62877), EC 6.3.2.-. E3 ubiquitin ligase component of multiple cullin-RING-based E3 ubiquitin-protein ligase complexes which mediate the ubiquitination and subsequent proteasomal degradation of target proteins, including proteins involved in cell cycle progression, signal transduction, transcription and transcription-coupled nucleotide excision repair. The functional specificity of the E3 ubiquitin-protein ligase complexes depends on the variable substrate recognition components. As a component of the CSA complex promotes the ubiquitination of ERCC6 resulting in proteasomal degradation. Through the RING-type zinc finger, seems to recruit the E2 ubiquitination enzyme, like CDC34, to the complex and brings it into close proximity to the substrate. Probably also stimulates CDC34 autoubiquitination. May be required for histone H3 and histone H4 ubiquitination in response to ultraviolet and for subsequent DNA repair. Promotes the neddylation of CUL1, CUL2, CUL4 and CUL4 via its interaction with UBE2M. Involved in the ubiquitination of KEAP1, ENC1 and KLHL41. In concert with ATF2 and CUL3, promotes degradation of KAT5 thereby attenuating its ability to acetylate and activate ATM.

Enzyme or complex: Ubiquitin E3 ligase (DDB1, CUL4A, RBX1)